Pathway figure: Proposed mechanisms and time course of SARS-CoV-2 infection when using a ketone-based metabolic therapy
Paper: COVID-19: Proposing a Ketone-Based Metabolic Therapy as a Treatment to Blunt the Cytokine Storm. Patrick C. Bradshaw, et al. Oxid Med Cell Longev. 2020;2020:6401341. PMC7519203, F2
Text mining of the figure suggests these Homo sapiens genes: ACE2, FOXO3, FOXO1, IRF3, PDK4, PDK1, HIF1A, TH

Caption: Proposed mechanisms and time course of SARS-CoV-2 infection when using a ketone-based metabolic therapy. Abbreviations: HBP: hexosamine biosynthesis pathway.
